# Cloxacillin sodium (USP)
KEGG drug D02231
Also called: Cloxacillin sodium hydrate (JP18); Cloxapen (TN); Tegopen (TN)

## Properties
- Formula: C19H17ClN3O5S. Na. H2O
- Exact mass: 475.0581
- Mol weight: 475.88

## Efficacy
- Antibacterial, Cell wall biosynthesis inhibitor

## Targets
- penicillin binding protein

## Pathways of the targets
- Peptidoglycan biosynthesis (ko00550)

## Class
- Antibacterial
- DG01710  beta-Lactam antibiotic
- DG01713  Penicillin skeleton group
- DG01480  Penicillin
- DG01779  beta-Lactamase resistant penicillin

## Classification
- Anatomical Therapeutic Chemical (ATC) classification > J ANTIINFECTIVES FOR SYSTEMIC USE > J01 ANTIBACTERIALS FOR SYSTEMIC USE > J01C BETA-LACTAM ANTIBACTERIALS, PENICILLINS > J01CF Beta-lactamase resistant penicillins > J01CF02 Cloxacillin
- Drug groups > Antibacterial > DG01710  beta-Lactam antibiotic > DG01713  Penicillin skeleton group > DG01480  Penicillin > DG00541  Cloxacillin
- Drug groups > Antibacterial > DG01779  beta-Lactamase resistant penicillin > DG00541  Cloxacillin
- Antimicrobials > Antibacterials > Cell wall biosynthesis inhibitor, beta-lactam > beta-Lactamase resistant penicillin
- Drugs listed in the Japanese Pharmacopoeia > Chemicals

## Comment
- Same as: C14010
- ATC code: J01CF02
- Chemical structure group: DG00541
- Product (mixture): D02502<JP>

## Cross-references
- CAS: 7081-44-9
- PubChem: 7849290
- LigandBox: D02231
- NIKKAJI: J1.591.904C
